Organism: Pectobacterium atrosepticum (strain SCRI 1043 / ATCC BAA-672) (Erwinia carotovora subsp. atroseptica)

Sub-pathway: 2-hydroxy-3-oxobutyl phosphate from D-ribulose 5-phosphate
Step 1 of 1: 3,4-dihydroxy-2-butanone 4-phosphate synthase, gene ribB (ECA0899), UniProt Q6D8S3, EC 4.1.99.12
  D-ribulose 5-phosphate = (2S)-2-hydroxy-3-oxobutyl phosphate + formate + H(+) [RHEA:18457]
  Cofactors: Mg(2+), Mn(2+)
  Evidence for the pathway: by sequence model

Sub-pathway: 5-amino-6-(D-ribitylamino)uracil from GTP
Step 1 of 4: GTP cyclohydrolase-2, gene ribA (ECA1943), UniProt Q6D5U5, EC 3.5.4.25
  GTP + 4 H2O = 2,5-diamino-6-hydroxy-4-(5-phosphoribosylamino)-pyrimidine + formate + 2 phosphate + 3 H(+) [RHEA:23704]
  Cofactors: Zn(2+)
  Evidence for the pathway: by sequence model

Sub-pathway: riboflavin from 2-hydroxy-3-oxobutyl phosphate and 5-amino-6-(D-ribitylamino)uracil
Step 1 of 2: 6,7-dimethyl-8-ribityllumazine synthase, gene ribH (ECA1127), UniProt Q6D848, EC 2.5.1.78
  (2S)-2-hydroxy-3-oxobutyl phosphate + 5-amino-6-(D-ribitylamino)uracil = 6,7-dimethyl-8-(1-D-ribityl)lumazine + phosphate + 2 H2O + H(+) [RHEA:26152]
  Evidence for the pathway: by sequence model

Pathway: riboflavin biosynthesis (cofactor biosynthesis) in Pectobacterium atrosepticum (strain SCRI 1043 / ATCC BAA-672) (Erwinia carotovora subsp. atroseptica).
